IGF2BP3 (insulin-like growth factor 2 mRNA binding protein 3)
Signalling relations curated in SPIKE. Organism: Homo sapiens.

Interacts with: POLR1E (Y2H) [PMID 17145710]; CNBP (Y2H) [PMID 17145710, 17353931]; PUF60 (IP) [PMID 17353931]